Reaction: [(1->4)-alpha-D-glucosyl](n) (MNXM1088979) + sucrose (MNXM1104180) = [(1->4)-alpha-D-glucosyl](n+1) (MNXM1088981) + D-fructose (MNXM1363862)
Not balanced or not checked.
Compounds:
- [(1->4)-alpha-D-glucosyl](n) (MNXM1088979; rheaP:9584)
- sucrose (MNXM1104180; chebi:17992), C12H22O11, charge 0, SMILES OC[C@H]1O[C@@](CO)(O[C@H]2O[C@H](CO)[C@@H](O)[C@H](O)[C@H]2O)[C@@H](O)[C@@H]1O
- [(1->4)-alpha-D-glucosyl](n+1) (MNXM1088981; rheaP:9587)
- D-fructose (MNXM1363862; chebi:37721), C6H12O6, charge 0, SMILES OC[C@H]1OC(O)(CO)[C@@H](O)[C@@H]1O

The same reaction in each source database:
- Rhea: [(1->4)-alpha-D-glucosyl](n) + sucrose = [(1->4)-alpha-D-glucosyl](n+1) + D-fructose

Names: amylosucrase
EC numbers: 2.4.1.4 (amylosucrase)
Source identifiers: Rhea 24572
MetaNetX MNXR166362
